Regulator: SRB5
Species: Saccharomyces cerevisiae S288C
Database: Saccharomyces Genome Database
Regulator gene: YGR104C, Srb5p

Targets (158):
- SSA1 (YAL005C), Hsp70 family ATPase SSA1: chromatin immunoprecipitation-chip, cellular response to heat
- CDC19 (YAL038W), pyruvate kinase CDC19: chromatin immunoprecipitation-chip, cellular response to heat
- AIM2 (YAL049C), protein AIM2: chromatin immunoprecipitation-chip, cellular response to heat
- PET9 (YBL030C), ADP/ATP carrier protein PET9: chromatin immunoprecipitation-chip, cellular response to heat
- ATG8 (YBL078C), ubiquitin-like protein ATG8: chromatin immunoprecipitation-chip, cellular response to heat
- HMT1 (YBR034C), protein-arginine omega-N methyltransferase HMT1: chromatin immunoprecipitation-chip, cellular response to heat
- BAP2 (YBR068C), branched-chain amino acid permease BAP2: chromatin immunoprecipitation-chip, cellular response to heat
- ALG14 (YBR070C), N-acetylglucosaminyldiphosphodolichol N-acetylglucosaminyltransferase anchoring subunit ALG14: chromatin immunoprecipitation-chip, cellular response to heat
- YBR071W, uncharacterized protein: chromatin immunoprecipitation-chip, cellular response to heat
- YBR072C-A, uncharacterized protein: chromatin immunoprecipitation-chip, cellular response to heat
- HSP26 (YBR072W), chaperone protein HSP26: chromatin immunoprecipitation-chip, cellular response to heat
- RDH54 (YBR073W), DNA-dependent ATPase RDH54: chromatin immunoprecipitation-chip, cellular response to heat
- SLM4 (YBR077C), Slm4p: chromatin immunoprecipitation-chip, cellular response to heat
- RPL19A (YBR084C-A), 60S ribosomal protein eL19 RPL19A: chromatin immunoprecipitation-chip, cellular response to heat
- IST2 (YBR086C), Ist2p: chromatin immunoprecipitation-chip, cellular response to heat
- FES1 (YBR101C), Hsp70 nucleotide exchange factor FES1: chromatin immunoprecipitation-chip, cellular response to heat
- UMP1 (YBR173C), Ump1p: chromatin immunoprecipitation-chip, cellular response to heat
- COS111 (YBR203W), Cos111p: chromatin immunoprecipitation-chip, cellular response to heat
- SDH8 (YBR269C), Sdh8p: chromatin immunoprecipitation-chip, cellular response to heat
- CIT2 (YCR005C), citrate (Si)-synthase CIT2: chromatin immunoprecipitation-chip, cellular response to heat
- PGK1 (YCR012W), phosphoglycerate kinase: chromatin immunoprecipitation-chip, cellular response to heat
- SLM5 (YCR024C), asparagine--tRNA ligase SLM5: chromatin immunoprecipitation-chip, cellular response to heat
- ARE1 (YCR048W), sterol acyltransferase: chromatin immunoprecipitation-chip, cellular response to heat
- RPN4 (YDL020C), stress-regulated transcription factor RPN4: chromatin immunoprecipitation-chip, cellular response to heat
- YDL124W, aldo-keto reductase superfamily protein: chromatin immunoprecipitation-chip, cellular response to heat
- BRE4 (YDL231C), Bre4p: chromatin immunoprecipitation-chip, cellular response to heat
- ADY3 (YDL239C), Ady3p: chromatin immunoprecipitation-chip, cellular response to heat
- TPI1 (YDR050C), triose-phosphate isomerase TPI1: chromatin immunoprecipitation-chip, cellular response to heat
- DET1 (YDR051C), acid phosphatase DET1: chromatin immunoprecipitation-chip, cellular response to heat
- SNF11 (YDR073W), Snf11p: chromatin immunoprecipitation-chip, cellular response to heat
- STE5 (YDR103W), Ste5p: chromatin immunoprecipitation-chip, cellular response to heat
- CPR1 (YDR155C), peptidylprolyl isomerase CPR1: chromatin immunoprecipitation-chip, cellular response to heat
- HSP42 (YDR171W), heat shock protein HSP42: chromatin immunoprecipitation-chip, cellular response to heat
- SUP35 (YDR172W), translation termination factor GTPase eRF3: chromatin immunoprecipitation-chip, cellular response to heat
- YDR246W-A, uncharacterized protein: chromatin immunoprecipitation-chip, cellular response to heat
- HSP78 (YDR258C), chaperone ATPase HSP78: chromatin immunoprecipitation-chip, cellular response to heat
- PMP3 (YDR276C), Pmp3p: chromatin immunoprecipitation-chip, cellular response to heat
- HXT3 (YDR345C), hexose transporter HXT3: chromatin immunoprecipitation-chip, cellular response to heat
- COI1 (YDR381C-A), Coi1p: chromatin immunoprecipitation-chip, cellular response to heat
- APT2 (YDR441C), adenine phosphoribosyltransferase APT2: chromatin immunoprecipitation-chip, cellular response to heat
- IES6 (YEL044W), Ies6p: chromatin immunoprecipitation-chip, cellular response to heat
- HPA3 (YEL066W), D-amino-acid N-acetyltransferase: chromatin immunoprecipitation-chip, cellular response to heat
- FMP52 (YER004W), Fmp52p: chromatin immunoprecipitation-chip, cellular response to heat
- RGI1 (YER067W), Rgi1p: chromatin immunoprecipitation-chip, cellular response to heat
- PTP3 (YER075C), tyrosine protein phosphatase PTP3: chromatin immunoprecipitation-chip, cellular response to heat
- GET2 (YER083C), GET complex subunit GET2: chromatin immunoprecipitation-chip, cellular response to heat
- SSA4 (YER103W), Hsp70 family chaperone SSA4: chromatin immunoprecipitation-chip, cellular response to heat
- RTT105 (YER104W), Rtt105p: chromatin immunoprecipitation-chip, cellular response to heat
- UBP5 (YER144C), putative ubiquitin-specific protease UBP5: chromatin immunoprecipitation-chip, cellular response to heat
- SPI1 (YER150W), Spi1p: chromatin immunoprecipitation-chip, cellular response to heat
- GCG1 (YER163C), gamma-glutamylcyclotransferase: chromatin immunoprecipitation-chip, cellular response to heat
- PDA1 (YER178W), pyruvate dehydrogenase (acetyl-transferring) subunit E1 alpha: chromatin immunoprecipitation-chip, cellular response to heat
- STE2 (YFL026W), alpha-factor pheromone receptor STE2: chromatin immunoprecipitation-chip, cellular response to heat
- GYP8 (YFL027C), GTPase-activating protein GYP8: chromatin immunoprecipitation-chip, cellular response to heat
- NIC96 (YFR002W), linker nucleoporin NIC96: chromatin immunoprecipitation-chip, cellular response to heat
- SDS23 (YGL056C), Sds23p: chromatin immunoprecipitation-chip, cellular response to heat
- GEP7 (YGL057C), Gep7p: chromatin immunoprecipitation-chip, cellular response to heat
- AIM14 (YGL160W), putative metalloreductase: chromatin immunoprecipitation-chip, cellular response to heat
- STR3 (YGL184C), cystathionine beta-lyase STR3: chromatin immunoprecipitation-chip, cellular response to heat
- SEC15 (YGL233W), Rab GTPase-binding exocyst subunit SEC15: chromatin immunoprecipitation-chip, cellular response to heat
- YGL262W, uncharacterized protein: chromatin immunoprecipitation-chip, cellular response to heat
- CTT1 (YGR088W), catalase T: chromatin immunoprecipitation-chip, cellular response to heat
- VAS1 (YGR094W), valine--tRNA ligase: chromatin immunoprecipitation-chip, cellular response to heat
- RPS23A (YGR118W), 40S ribosomal protein uS12 RPS23A: chromatin immunoprecipitation-chip, cellular response to heat
- BTN2 (YGR142W), Btn2p: chromatin immunoprecipitation-chip, cellular response to heat
- RTS3 (YGR161C), Rts3p: chromatin immunoprecipitation-chip, cellular response to heat
- YGR161W-C, uncharacterized protein: chromatin immunoprecipitation-chip, cellular response to heat
- TDH3 (YGR192C), glyceraldehyde-3-phosphate dehydrogenase (phosphorylating) TDH3: chromatin immunoprecipitation-chip, cellular response to heat
- YGR201C, uncharacterized protein: chromatin immunoprecipitation-chip, cellular response to heat
- ADE3 (YGR204W), trifunctional formate-tetrahydrofolate ligase/methenyltetrahydrofolate cyclohydrolase/methylenetetrahydrofolate dehydrogenase ADE3: chromatin immunoprecipitation-chip, cellular response to heat
- YGR210C, uncharacterized protein: chromatin immunoprecipitation-chip, cellular response to heat
- ZPR1 (YGR211W), zinc finger-containing protein ZPR1: chromatin immunoprecipitation-chip, cellular response to heat
- ENO1 (YGR254W), phosphopyruvate hydratase ENO1: chromatin immunoprecipitation-chip, cellular response to heat
- SCW4 (YGR279C), putative family 17 glucosidase: chromatin immunoprecipitation-chip, cellular response to heat
- SSF1 (YHR066W), rRNA-binding ribosome biosynthesis protein: chromatin immunoprecipitation-chip, cellular response to heat
- GGA2 (YHR108W), phosphatidylinositol 4-phosphate-binding protein: chromatin immunoprecipitation-chip, cellular response to heat
- ERP5 (YHR110W), Erp5p: chromatin immunoprecipitation-chip, cellular response to heat
- OYE2 (YHR179W), NADPH dehydrogenase: chromatin immunoprecipitation-chip, cellular response to heat
- ERG9 (YHR190W), bifunctional farnesyl-diphosphate farnesyltransferase/squalene synthase: chromatin immunoprecipitation-chip, cellular response to heat
- TIR3 (YIL011W), Tir3p: chromatin immunoprecipitation-chip, cellular response to heat
- RPS24B (YIL069C), 40S ribosomal protein eS24 RPS24B: chromatin immunoprecipitation-chip, cellular response to heat
- XBP1 (YIL101C), Xbp1p: chromatin immunoprecipitation-chip, cellular response to heat
- SEC24 (YIL109C), COPII subunit SEC24: chromatin immunoprecipitation-chip, cellular response to heat
- YIR016W, uncharacterized protein: chromatin immunoprecipitation-chip, cellular response to heat
- VTC4 (YJL012C), Vtc4p: chromatin immunoprecipitation-chip, cellular response to heat
- KAR2 (YJL034W), Hsp70 family ATPase KAR2: chromatin immunoprecipitation-chip, cellular response to heat
- SIP4 (YJL089W), Sip4p: chromatin immunoprecipitation-chip, cellular response to heat
- TOK1 (YJL093C), Tok1p: chromatin immunoprecipitation-chip, cellular response to heat
- ATG27 (YJL178C), Atg27p: chromatin immunoprecipitation-chip, cellular response to heat
- RPL39 (YJL189W), 60S ribosomal protein eL39 RPL39: chromatin immunoprecipitation-chip, cellular response to heat
- PET191 (YJR034W), Pet191p: chromatin immunoprecipitation-chip, cellular response to heat
- SOD1 (YJR104C), superoxide dismutase SOD1: chromatin immunoprecipitation-chip, cellular response to heat
- SPT23 (YKL020C), Spt23p: chromatin immunoprecipitation-chip, cellular response to heat
- MAE1 (YKL029C), malate dehydrogenase (oxaloacetate-decarboxylating): chromatin immunoprecipitation-chip, cellular response to heat
- AIM26 (YKL037W), Aim26p: chromatin immunoprecipitation-chip, cellular response to heat
- FBA1 (YKL060C), fructose-bisphosphate aldolase FBA1: chromatin immunoprecipitation-chip, cellular response to heat
- GPM1 (YKL152C), phosphoglycerate mutase GPM1: chromatin immunoprecipitation-chip, cellular response to heat
- RPS27A (YKL156W), 40S ribosomal protein eS27 RPS27A: chromatin immunoprecipitation-chip, cellular response to heat
- PLN1 (YKR046C), Pln1p: chromatin immunoprecipitation-chip, cellular response to heat
- OAF3 (YKR064W), Oaf3p: chromatin immunoprecipitation-chip, cellular response to heat
- YKR070W, uncharacterized protein: chromatin immunoprecipitation-chip, cellular response to heat
- HSP104 (YLL026W), chaperone ATPase HSP104: chromatin immunoprecipitation-chip, cellular response to heat
- UBI4 (YLL039C), ubiquitin: chromatin immunoprecipitation-chip, cellular response to heat
- VPS13 (YLL040C), membrane morphogenesis protein VPS13: chromatin immunoprecipitation-chip, cellular response to heat
- YLL056C, uncharacterized protein: chromatin immunoprecipitation-chip, cellular response to heat
- YLR012C, uncharacterized protein: chromatin immunoprecipitation-chip, cellular response to heat
- SIC1 (YLR079W), cyclin-dependent protein serine/threonine kinase inhibiting protein SIC1: chromatin immunoprecipitation-chip, cellular response to heat
- MIM2 (YLR099W-A), Mim2p: chromatin immunoprecipitation-chip, cellular response to heat
- APC9 (YLR102C), anaphase promoting complex subunit 9: chromatin immunoprecipitation-chip, cellular response to heat
- TIS11 (YLR136C), Tis11p: microarray RNA expression level
- YLR162W, uncharacterized protein: chromatin immunoprecipitation-chip, cellular response to heat; microarray RNA expression level
- QRI5 (YLR204W), mitochondrial 37S ribosomal protein mS38 QRI5: chromatin immunoprecipitation-chip, cellular response to heat
- YLR285C-A, uncharacterized protein: chromatin immunoprecipitation-chip, cellular response to heat
- TMA10 (YLR327C), Tma10p: chromatin immunoprecipitation-chip, cellular response to heat
- STP3 (YLR375W), Stp3p: chromatin immunoprecipitation-chip, cellular response to heat
- NAM2 (YLR382C), leucine--tRNA ligase NAM2: chromatin immunoprecipitation-chip, cellular response to heat
- RPL31B (YLR406C), 60S ribosomal protein eL31 RPL31B: chromatin immunoprecipitation-chip, cellular response to heat
- YOX1 (YML027W), Yox1p: chromatin immunoprecipitation-chip, cellular response to heat
- CAT2 (YML042W), carnitine O-acetyltransferase CAT2: chromatin immunoprecipitation-chip, cellular response to heat
- SUR7 (YML052W), Sur7p: chromatin immunoprecipitation-chip, cellular response to heat
- COX14 (YML129C), Cox14p: chromatin immunoprecipitation-chip, cellular response to heat
- ERO1 (YML130C), ER oxidoreductin: chromatin immunoprecipitation-chip, cellular response to heat
- SEC59 (YMR013C), dolichol kinase: chromatin immunoprecipitation-chip, cellular response to heat
- RSF1 (YMR030W), Rsf1p: chromatin immunoprecipitation-chip, cellular response to heat
- IMP2 (YMR035W), endopeptidase catalytic subunit: chromatin immunoprecipitation-chip, cellular response to heat
- AAC1 (YMR056C), ADP/ATP carrier protein AAC1: chromatin immunoprecipitation-chip, cellular response to heat
- SDD2 (YMR074C), Sdd2p: chromatin immunoprecipitation-chip, cellular response to heat
- SPG4 (YMR107W), Spg4p: chromatin immunoprecipitation-chip, cellular response to heat
- RPS16A (YMR143W), 40S ribosomal protein uS9 RPS16A: chromatin immunoprecipitation-chip, cellular response to heat
- DDR48 (YMR173W), DNA damage-responsive protein 48: chromatin immunoprecipitation-chip, cellular response to heat
- TRS130 (YMR218C), transport protein particle complex II subunit TRS130: chromatin immunoprecipitation-chip, cellular response to heat
- YMR262W, putative endodeoxyribonuclease: chromatin immunoprecipitation-chip, cellular response to heat
- SIS1 (YNL007C), type II HSP40 co-chaperone SIS1: chromatin immunoprecipitation-chip, cellular response to heat
- APJ1 (YNL077W), Apj1p: chromatin immunoprecipitation-chip, cellular response to heat
- PLS1 (YNL097C-B), Pls1p: chromatin immunoprecipitation-chip, cellular response to heat
- ATG2 (YNL242W), Atg2p: microarray RNA expression level
- MSB3 (YNL293W), Rab GTPase-activating protein MSB3: chromatin immunoprecipitation-chip, cellular response to heat
- ARG1 (YOL058W), argininosuccinate synthase: chromatin immunoprecipitation-chip, cellular response to heat
- PPM2 (YOL141W), tRNA methyltransferase PPM2: chromatin immunoprecipitation-chip, cellular response to heat
- RRP40 (YOL142W), exosome non-catalytic core subunit RRP40: chromatin immunoprecipitation-chip, cellular response to heat
- TFC7 (YOR110W), transcription factor TFIIIC subunit TFC7: chromatin immunoprecipitation-chip, cellular response to heat
- YOR111W, nucleotide diphosphatase: chromatin immunoprecipitation-chip, cellular response to heat
- HNT3 (YOR258W), DNA 5'-adenosine monophosphate hydrolase: chromatin immunoprecipitation-chip, cellular response to heat
- PRE10 (YOR362C), proteasome core particle subunit alpha 7: chromatin immunoprecipitation-chip, cellular response to heat
- RQC2 (YPL009C), Rqc2p: chromatin immunoprecipitation-chip, cellular response to heat
- IRC15 (YPL017C), Irc15p: chromatin immunoprecipitation-chip, cellular response to heat
- CTF19 (YPL018W), Ctf19p: chromatin immunoprecipitation-chip, cellular response to heat
- GCR1 (YPL075W), transcription regulator GCR1: chromatin immunoprecipitation-chip, cellular response to heat
- SEC62 (YPL094C), Sec63 complex subunit SEC62: chromatin immunoprecipitation-chip, cellular response to heat
- YPL119C-A, uncharacterized protein: chromatin immunoprecipitation-chip, cellular response to heat
- TAF14 (YPL129W), TATA-binding protein-associated factor TAF14: chromatin immunoprecipitation-chip, cellular response to heat
- ISU1 (YPL135W), iron-binding protein ISU1: chromatin immunoprecipitation-chip, cellular response to heat
- UIP4 (YPL186C), Uip4p: chromatin immunoprecipitation-chip, cellular response to heat
- HSP82 (YPL240C), Hsp90 family chaperone HSP82: chromatin immunoprecipitation-chip, cellular response to heat
- ATG41 (YPL250C), Atg41p: chromatin immunoprecipitation-chip, cellular response to heat
- TEF1 (YPR080W), translation elongation factor EF-1 alpha: chromatin immunoprecipitation-chip, cellular response to heat
- RPL11A (YPR102C), 60S ribosomal protein uL5 RPL11A: chromatin immunoprecipitation-chip, cellular response to heat
- PRE2 (YPR103W), proteasome core particle subunit beta 5: chromatin immunoprecipitation-chip, cellular response to heat
